Organism: Homo sapiens

Complexes listed under this subunit:
1. KNL1 x2, [this subunit] x2 [PDB; PDB:4nf9]
2. [this subunit], DSN1 [PDB, hu.MAP2; PDB:5lsi]

Subunit: NSL1